Equation: 7-aminomethyl-7-carbaguanine + guanosine(34) in tRNA = 7-aminomethyl-7-carbaguanosine(34) in tRNA + guanine
Left side:
- 7-aminomethyl-7-carbaguanine [7-ammoniomethyl-7-deazaguanine]: CHEBI:58703; formula C7H10N5O, charge 1; SMILES Nc1nc2[nH]cc(C[NH3+])c2c(=O)[nH]1
- guanosine(34) in tRNA: GENERIC:10341; reactive part GMP residue (CHEBI:74269, position 34)
Right side:
- 7-aminomethyl-7-carbaguanosine(34) in tRNA: GENERIC:10342; reactive part 7-aminomethyl-7-carbaguanine 5'-phosphate residue (CHEBI:82833, position 34)
- guanine: CHEBI:16235; formula C5H5N5O, charge 0; SMILES Nc1nc2[nH]cnc2c(=O)[nH]1
Reaction SMILES (left to right): NC1=NC2=C(C(=O)N1)C(C[NH3+])=CN2.*O[C@H]1[C@@H](O)[C@H](N2C=NC3=C2N=C(N)NC3=O)O[C@@H]1COP(*)(=O)[O-]>>*O[C@H]1[C@@H](O)[C@H](N2C=C(C[NH3+])C3=C2N=C(N)NC3=O)O[C@@H]1COP(*)(=O)[O-].NC1=NC2=C(N=CN2)C(=O)N1
Status: approved, chemically balanced.

Enzymes curated in Swiss-Prot (461 proteins, 461 organisms):
- Escherichia coli (strain K12): tgt (P0A847; experimental; PMID:11714265, PMID:12909636)
- Zymomonas mobilis subsp. mobilis (strain ATCC 31821 / ZM4 / CP4): tgt (P28720; experimental; PMID:7665516)
- Acetivibrio thermocellus (strain ATCC 27405 / DSM 1237 / JCM 9322 / NBRC 103400 / NCIMB 10682 / NRRL B-4536 / VPI 7372) (Clostridium thermocellum): tgt (A3DE13; by sequence model)
- Acidithiobacillus ferrooxidans (strain ATCC 23270 / DSM 14882 / CIP 104768 / NCIMB 8455) (Ferrobacillus ferrooxidans (strain ATCC 23270)): tgt (B7J4R9; by sequence model)
- Acidithiobacillus ferrooxidans (strain ATCC 53993 / BNL-5-31) (Leptospirillum ferrooxidans (ATCC 53993)): tgt (B5EK08; by sequence model)
- Acidovorax ebreus (strain TPSY) (Diaphorobacter sp. (strain TPSY)): tgt (B9MGI1; by sequence model)
- Acidovorax sp. (strain JS42): tgt (A1WCK2; by sequence model)
- Acinetobacter baumannii (strain AB0057): tgt (B7I976; by sequence model)
- Acinetobacter baumannii (strain AB307-0294): tgt (B7GWL4; by sequence model)
- Acinetobacter baumannii (strain ACICU): tgt (B2HYN7; by sequence model)
- Acinetobacter baumannii (strain ATCC 17978 / DSM 105126 / CIP 53.77 / LMG 1025 / NCDC KC755 / 5377): tgt (A3M8S3; by sequence model)
- Acinetobacter baumannii (strain AYE): tgt (B0V625; by sequence model)
- Acinetobacter baumannii (strain SDF): tgt (B0VRA8; by sequence model)
- Acinetobacter baylyi (strain ATCC 33305 / BD413 / ADP1): tgt (Q6FEJ4; by sequence model)
- Actinobacillus pleuropneumoniae serotype 3 (strain JL03): tgt (B0BP03; by sequence model)
- Actinobacillus pleuropneumoniae serotype 5b (strain L20): tgt (A3N087; by sequence model)
- Actinobacillus pleuropneumoniae serotype 7 (strain AP76): tgt (B3GXF8; by sequence model)
- Actinobacillus succinogenes (strain ATCC 55618 / DSM 22257 / CCUG 43843 / 130Z): tgt (A6VN75; by sequence model)
- Aeromonas hydrophila subsp. hydrophila (strain ATCC 7966 / DSM 30187 / BCRC 13018 / CCUG 14551 / JCM 1027 / KCTC 2358 / NCIMB 9240 / NCTC 8049): tgt (A0KJ20; by sequence model)
- Aeromonas salmonicida (strain A449): tgt (A4SP26; by sequence model)
- Agrobacterium fabrum (strain C58 / ATCC 33970) (Agrobacterium tumefaciens (strain C58)): tgt (Q8UES8; by sequence model)
- Aliarcobacter butzleri (strain RM4018) (Arcobacter butzleri): tgt (A8ERD1; by sequence model)
- Aliivibrio fischeri (strain ATCC 700601 / ES114) (Vibrio fischeri): tgt (Q5E3D2; by sequence model)
- Aliivibrio fischeri (strain MJ11) (Vibrio fischeri): tgt (B5F9Y3; by sequence model)
- Aliivibrio salmonicida (strain LFI1238) (Vibrio salmonicida (strain LFI1238)): tgt (B6EK65; by sequence model)
- Anoxybacillus flavithermus (strain DSM 21510 / WK1): tgt (B7GFN1; by sequence model)
- Aquifex aeolicus (strain VF5): tgt (O67331; by sequence model)
- Archaeoglobus fulgidus (strain ATCC 49558 / DSM 4304 / JCM 9628 / NBRC 100126 / VC-16): tgt (O28787; by sequence model)
- Aromatoleum aromaticum (strain DSM 19018 / LMG 30748 / EbN1) (Azoarcus sp. (strain EbN1)): tgt (Q5P720; by sequence model)
- Azoarcus olearius: tgt (A1K3W9; by sequence model)
- Azotobacter vinelandii (strain DJ / ATCC BAA-1303): tgt (C1DE76; by sequence model)
- Bacillus anthracis: tgt (Q81LH2; by sequence model)
- Bacillus anthracis (strain A0248): tgt (C3P9A4; by sequence model)
- Bacillus anthracis (strain CDC 684 / NRRL 3495): tgt (C3L6U6; by sequence model)
- Bacillus cereus (strain 03BB102): tgt (C1ESW1; by sequence model)
- Bacillus cereus (strain AH187): tgt (B7HQH6; by sequence model)
- Bacillus cereus (strain AH820): tgt (B7JQ03; by sequence model)
- Bacillus cereus (strain ATCC 10987 / NRS 248): tgt (Q730B4; by sequence model)
- Bacillus cereus (strain ATCC 14579 / DSM 31 / CCUG 7414 / JCM 2152 / NBRC 15305 / NCIMB 9373 / NCTC 2599 / NRRL B-3711): tgt (Q817W6; by sequence model)
- Bacillus cereus (strain B4264): tgt (B7HE51; by sequence model)
- Bacillus cereus (strain G9842): tgt (B7IIS9; by sequence model)
- Bacillus cereus (strain Q1): tgt (B9IYZ1; by sequence model)
- Bacillus cereus (strain ZK / E33L): tgt (Q634C7; by sequence model)
- Bacillus cytotoxicus (strain DSM 22905 / CIP 110041 / 391-98 / NVH 391-98): tgt (A7GT99; by sequence model)
- Bacillus licheniformis (strain ATCC 14580 / DSM 13 / JCM 2505 / CCUG 7422 / NBRC 12200 / NCIMB 9375 / NCTC 10341 / NRRL NRS-1264 / Gibson 46): tgt (Q65GP9; by sequence model)
- Bacillus mycoides (strain KBAB4) (Bacillus weihenstephanensis): tgt (A9VIP3; by sequence model)
- Bacillus pumilus (strain SAFR-032): tgt (A8FFQ9; by sequence model)
- Bacillus subtilis (strain 168): tgt (O32053; by sequence model)
- Bacillus thuringiensis (strain Al Hakam): tgt (A0RJ24; by sequence model)
- Bacillus thuringiensis subsp. konkukian (strain 97-27): tgt (Q6HDA9; by sequence model)
- Bacillus velezensis (strain DSM 23117 / BGSC 10A6 / LMG 26770 / FZB42) (Bacillus amyloliquefaciens subsp. plantarum): tgt (A7Z766; by sequence model)
- Baumannia cicadellinicola subsp. Homalodisca coagulata: tgt (Q1LSP0; by sequence model)
- Blochmanniella floridana: tgt (Q7VQB1; by sequence model)
- Blochmanniella pennsylvanica (strain BPEN): tgt (Q493H3; by sequence model)
- Borrelia duttonii (strain Ly): tgt (B5RN03; by sequence model)
- Borrelia garinii subsp. bavariensis (strain ATCC BAA-2496 / DSM 23469 / PBi) (Borreliella bavariensis): tgt (Q65ZW4; by sequence model)
- Borrelia hermsii (strain HS1 / DAH): tgt (B2S1F3; by sequence model)
- Borrelia recurrentis (strain A1): tgt (B5RQE7; by sequence model)
- Borrelia turicatae (strain 91E135): tgt (A1R0N4; by sequence model)
- Borreliella burgdorferi (strain ATCC 35210 / DSM 4680 / CIP 102532 / B31) (Borrelia burgdorferi): tgt (O51749; by sequence model)
- Borreliella burgdorferi (strain ZS7) (Borrelia burgdorferi): tgt (B7J0Q4; by sequence model)
- Brachyspira hyodysenteriae (strain ATCC 49526 / WA1): tgt (C0R0X6; by sequence model)
- Brucella melitensis biotype 1 (strain ATCC 23456 / CCUG 17765 / NCTC 10094 / 16M): tgt (Q8YHB2; by sequence model)
- Brucella suis biovar 1 (strain 1330): tgt (Q8G0K1; by sequence model)
- Buchnera aphidicola subsp. Acyrthosiphon pisum (strain 5A): tgt (B8D8T4; by sequence model)
- Buchnera aphidicola subsp. Acyrthosiphon pisum (strain APS) (Acyrthosiphon pisum symbiotic bacterium): tgt (P57233; by sequence model)
- Buchnera aphidicola subsp. Acyrthosiphon pisum (strain Tuc7): tgt (B8D738; by sequence model)
- Buchnera aphidicola subsp. Schizaphis graminum (strain Sg): tgt (Q8KA09; by sequence model)
- Caldanaerobacter subterraneus subsp. tengcongensis (strain DSM 15242 / JCM 11007 / NBRC 100824 / MB4) (Thermoanaerobacter tengcongensis): tgt (Q8RAM9; by sequence model)
- Campylobacter concisus (strain 13826): tgt (A7ZD89; by sequence model)
- Campylobacter curvus (strain 525.92): tgt (A7GYD5; by sequence model)
- Campylobacter fetus subsp. fetus (strain 82-40): tgt (A0RPL5; by sequence model)
- Campylobacter hominis (strain ATCC BAA-381 / DSM 21671 / CCUG 45161 / LMG 19568 / NCTC 13146 / CH001A): tgt (A7I2I6; by sequence model)
- Campylobacter jejuni (strain RM1221): tgt (Q5HUF2; by sequence model)
- Campylobacter jejuni subsp. doylei (strain ATCC BAA-1458 / RM4099 / 269.97): tgt (A7H331; by sequence model)
- Campylobacter jejuni subsp. jejuni serotype O:2 (strain ATCC 700819 / NCTC 11168): tgt (Q9PNT0; by sequence model)
- Campylobacter jejuni subsp. jejuni serotype O:23/36 (strain 81-176): tgt (A1VZZ8; by sequence model)
- Campylobacter jejuni subsp. jejuni serotype O:6 (strain 81116 / NCTC 11828): tgt (A8FM59; by sequence model)
- Campylobacter lari (strain RM2100 / D67 / ATCC BAA-1060): tgt (B9KFT3; by sequence model)
- Caulobacter vibrioides (strain ATCC 19089 / CIP 103742 / CB 15) (Caulobacter crescentus): tgt (Q9A7Y1; by sequence model)
- Cereibacter sphaeroides (strain ATCC 17023 / DSM 158 / JCM 6121 / CCUG 31486 / LMG 2827 / NBRC 12203 / NCIMB 8253 / ATH 2.4.1.) (Rhodobacter sphaeroides): tgt (Q3J2H4; by sequence model)
- Cereibacter sphaeroides (strain ATCC 17029 / ATH 2.4.9) (Rhodobacter sphaeroides): tgt (A3PJT9; by sequence model)
- Chlamydia abortus (strain DSM 27085 / S26/3) (Chlamydophila abortus): tgt (Q5L5T1; by sequence model)
- Chlamydia caviae (strain ATCC VR-813 / DSM 19441 / 03DC25 / GPIC) (Chlamydophila caviae): tgt (Q822U8; by sequence model)
- Chlamydia felis (strain Fe/C-56) (Chlamydophila felis): tgt (Q254U7; by sequence model)
- Chlamydia muridarum (strain MoPn / Nigg): tgt (Q9PKK0; by sequence model)
- Chlamydia pneumoniae (Chlamydophila pneumoniae): tgt (Q9Z8W5; by sequence model)
- Chlamydia trachomatis serovar A (strain ATCC VR-571B / DSM 19440 / HAR-13): tgt (Q3KMG9; by sequence model)
- Chlamydia trachomatis serovar D (strain ATCC VR-885 / DSM 19411 / UW-3/Cx): tgt (O84196; by sequence model)
- Chlamydia trachomatis serovar L2 (strain ATCC VR-902B / DSM 19102 / 434/Bu): tgt (B0B9U3; by sequence model)
- Chlamydia trachomatis serovar L2b (strain UCH-1/proctitis): tgt (B0BBH3; by sequence model)
- Chromobacterium violaceum (strain ATCC 12472 / DSM 30191 / JCM 1249 / CCUG 213 / NBRC 12614 / NCIMB 9131 / NCTC 9757 / MK): tgt (Q7NYC7; by sequence model)
- Chromohalobacter israelensis (strain ATCC BAA-138 / DSM 3043 / CIP 106854 / NCIMB 13768 / 1H11) (Chromohalobacter salexigens): tgt (Q1QTM9; by sequence model)
- Citrobacter koseri (strain ATCC BAA-895 / CDC 4225-83 / SGSC4696): tgt (A8AK48; by sequence model)
- Clostridium acetobutylicum (strain ATCC 824 / DSM 792 / JCM 1419 / IAM 19013 / LMG 5710 / NBRC 13948 / NRRL B-527 / VKM B-1787 / 2291 / W): tgt (Q97GT3; by sequence model)
- Clostridium botulinum (strain 657 / Type Ba4): tgt (C3KTD0; by sequence model)
- Clostridium botulinum (strain ATCC 19397 / Type A): tgt (A7FY17; by sequence model)
- Clostridium botulinum (strain Hall / ATCC 3502 / NCTC 13319 / Type A): tgt (A5I6E9; by sequence model)
- Clostridium botulinum (strain Kyoto / Type A2): tgt (C1FKF9; by sequence model)
- Clostridium botulinum (strain Langeland / NCTC 10281 / Type F): tgt (A7GHT6; by sequence model)
- Clostridium botulinum (strain Loch Maree / Type A3): tgt (B1L0B0; by sequence model)
- Clostridium botulinum (strain Okra / Type B1): tgt (B1IMF1; by sequence model)
- Clostridium kluyveri (strain ATCC 8527 / DSM 555 / NBRC 12016 / NCIMB 10680 / K1): tgt (A5N204; by sequence model)
- Clostridium kluyveri (strain NBRC 12016): tgt (B9E5Q6; by sequence model)
- Clostridium perfringens (strain 13 / Type A): tgt (Q8XJ16; by sequence model)
- Clostridium perfringens (strain ATCC 13124 / DSM 756 / JCM 1290 / NCIMB 6125 / NCTC 8237 / Type A): tgt (Q0TP15; by sequence model)
- Clostridium perfringens (strain SM101 / Type A): tgt (Q0SRN5; by sequence model)
- Clostridium tetani (strain Massachusetts / E88): tgt (Q892A0; by sequence model)
- Cupriavidus metallidurans (strain ATCC 43123 / DSM 2839 / NBRC 102507 / CH34) (Ralstonia metallidurans): tgt (Q1LJ59; by sequence model)
- Cupriavidus necator (strain ATCC 17699 / DSM 428 / KCTC 22496 / NCIMB 10442 / H16 / Stanier 337) (Ralstonia eutropha): tgt (Q0K733; by sequence model)
- Cupriavidus pinatubonensis (strain JMP 134 / LMG 1197) (Cupriavidus necator (strain JMP 134)): tgt (Q46XG4; by sequence model)
- Cupriavidus taiwanensis (strain DSM 17343 / BCRC 17206 / CCUG 44338 / CIP 107171 / LMG 19424 / R1) (Ralstonia taiwanensis (strain LMG 19424)): tgt (B3R6J4; by sequence model)
- Cyanothece sp. (strain PCC 7425 / ATCC 29141): tgt (B8HX02; by sequence model)
- Dechloromonas aromatica (strain RCB): tgt (Q47AX3; by sequence model)
- Dehalococcoides mccartyi (strain ATCC BAA-2100 / JCM 16839 / KCTC 5957 / BAV1): tgt (A5FSU3; by sequence model)
- Dehalococcoides mccartyi (strain ATCC BAA-2266 / KCTC 15142 / 195) (Dehalococcoides ethenogenes (strain 195)): tgt (Q3ZAE2; by sequence model)
- Dehalococcoides mccartyi (strain CBDB1): tgt (Q3ZWC1; by sequence model)
- Deinococcus radiodurans (strain ATCC 13939 / DSM 20539 / JCM 16871 / CCUG 27074 / LMG 4051 / NBRC 15346 / NCIMB 9279 / VKM B-1422 / R1): tgt (Q9RRB5; by sequence model)
- Delftia acidovorans (strain DSM 14801 / SPH-1): tgt (A9BRD7; by sequence model)
- Desulfitobacterium hafniense (strain DSM 10664 / DCB-2): tgt (B8FQV2; by sequence model)
- Desulforamulus reducens (strain ATCC BAA-1160 / DSM 100696 / MI-1) (Desulfotomaculum reducens): tgt (A4J541; by sequence model)
- Desulforapulum autotrophicum (strain ATCC 43914 / DSM 3382 / VKM B-1955 / HRM2) (Desulfobacterium autotrophicum): tgt (C0QKY2; by sequence model)
- Desulforudis audaxviator (strain MP104C): tgt (B1I4K8; by sequence model)
- Desulfosudis oleivorans (strain DSM 6200 / JCM 39069 / Hxd3) (Desulfococcus oleovorans): tgt (A8ZRX7; by sequence model)
- Dichelobacter nodosus (strain VCS1703A): tgt (A5EW66; by sequence model)
- Dictyoglomus thermophilum (strain ATCC 35947 / DSM 3960 / H-6-12): tgt (B5YFK5; by sequence model)
- Dictyoglomus turgidum (strain DSM 6724 / Z-1310): tgt (B8E2N5; by sequence model)
- Dinoroseobacter shibae (strain DSM 16493 / NCIMB 14021 / DFL 12): tgt (A8LRQ1; by sequence model)
- Edwardsiella ictaluri (strain 93-146): tgt (C5BCF7; by sequence model)
- Enterobacter sp. (strain 638): tgt (A4W779; by sequence model)
- Enterococcus faecalis (strain ATCC 700802 / V583): tgt (Q837E7; by sequence model)
- Erwinia tasmaniensis (strain DSM 17950 / CFBP 7177 / CIP 109463 / NCPPB 4357 / Et1/99): tgt (B2VHQ1; by sequence model)
- Escherichia coli (strain 55989 / EAEC): tgt (B7L639; by sequence model)
- Escherichia coli (strain ATCC 8739 / DSM 1576 / NBRC 3972 / NCIMB 8545 / WDCM 00012 / Crooks): tgt (B1J043; by sequence model)
- Escherichia coli (strain K12 / DH10B): tgt (B1XEZ4; by sequence model)
- Escherichia coli (strain K12 / MC4100 / BW2952): tgt (C4ZTG3; by sequence model)
- Escherichia coli (strain SE11): tgt (B6HZK6; by sequence model)
- Escherichia coli (strain SMS-3-5 / SECEC): tgt (B1LJF4; by sequence model)
- Escherichia coli (strain UTI89 / UPEC): tgt (Q1RFD5; by sequence model)
- Escherichia coli O127:H6 (strain E2348/69 / EPEC): tgt (B7UJM9; by sequence model)
- Escherichia coli O139:H28 (strain E24377A / ETEC): tgt (A7ZIF8; by sequence model)
- Escherichia coli O157:H7: tgt (P0A849; by sequence model)
- Escherichia coli O157:H7 (strain EC4115 / EHEC): tgt (B5Z2W2; by sequence model)
- Escherichia coli O17:K52:H18 (strain UMN026 / ExPEC): tgt (B7N8V8; by sequence model)
- Escherichia coli O1:K1 / APEC: tgt (A1A876; by sequence model)
- Escherichia coli O45:K1 (strain S88 / ExPEC): tgt (B7MD64; by sequence model)
- Escherichia coli O6:H1 (strain CFT073 / ATCC 700928 / UPEC): tgt (P0A848; by sequence model)
- Escherichia coli O6:K15:H31 (strain 536 / UPEC): tgt (Q0TKN5; by sequence model)
- Escherichia coli O7:K1 (strain IAI39 / ExPEC): tgt (B7NJ96; by sequence model)
- Escherichia coli O8 (strain IAI1): tgt (B7M3P5; by sequence model)
- Escherichia coli O81 (strain ED1a): tgt (B7MPG7; by sequence model)
- Escherichia coli O9:H4 (strain HS): tgt (A7ZX57; by sequence model)
- Escherichia fergusonii (strain ATCC 35469 / DSM 13698 / CCUG 18766 / IAM 14443 / JCM 21226 / LMG 7866 / NBRC 102419 / NCTC 12128 / CDC 0568-73): tgt (B7LMI1; by sequence model)
- Francisella philomiragia subsp. philomiragia (strain ATCC 25017 / CCUG 19701 / FSC 153 / O#319-036): tgt (B0TYY3; by sequence model)
- Francisella tularensis subsp. holarctica (strain FTNF002-00 / FTA): tgt (A7NBL6; by sequence model)
- Francisella tularensis subsp. holarctica (strain LVS): tgt (Q2A3Y7; by sequence model)
- Francisella tularensis subsp. holarctica (strain OSU18): tgt (Q0BMC7; by sequence model)
- Francisella tularensis subsp. mediasiatica (strain FSC147): tgt (B2SHD4; by sequence model)
- Francisella tularensis subsp. novicida (strain ATCC 15482 / CCUG 33449 / U112): tgt (A0Q6X1; by sequence model)
- Francisella tularensis subsp. tularensis (strain FSC 198): tgt (Q14HA0; by sequence model)
- Francisella tularensis subsp. tularensis (strain SCHU S4 / Schu 4): tgt (Q5NFU8; by sequence model)
- Francisella tularensis subsp. tularensis (strain WY96-3418): tgt (A4IYF8; by sequence model)
- Fusobacterium nucleatum subsp. nucleatum (strain ATCC 25586 / DSM 15643 / BCRC 10681 / CIP 101130 / JCM 8532 / KCTC 2640 / LMG 13131 / VPI 4355): tgt (Q8RDN0; by sequence model)
- Geobacillus kaustophilus (strain HTA426): tgt (Q5KWR4; by sequence model)
- Geobacillus thermodenitrificans (strain NG80-2): tgt (A4IRA9; by sequence model)
- Glaesserella parasuis serovar 5 (strain SH0165) (Haemophilus parasuis): tgt (B8F3W0; by sequence model)
- Gloeobacter violaceus (strain ATCC 29082 / PCC 7421): tgt (Q7NMG4; by sequence model)
- Gluconacetobacter diazotrophicus (strain ATCC 49037 / DSM 5601 / CCUG 37298 / CIP 103539 / LMG 7603 / PAl5): tgt (A9HBJ2; by sequence model)
- Granulibacter bethesdensis (strain ATCC BAA-1260 / CGDNIH1): tgt (Q0BVG4; by sequence model)
- Haemophilus ducreyi (strain 35000HP / ATCC 700724): tgt (Q7VLQ4; by sequence model)
- Haemophilus influenzae (strain 86-028NP): tgt (Q4QNU3; by sequence model)
- Haemophilus influenzae (strain ATCC 51907 / DSM 11121 / KW20 / Rd): tgt (P44594; by sequence model)
- Haemophilus influenzae (strain PittEE): tgt (A5UAP3; by sequence model)
- Haemophilus influenzae (strain PittGG): tgt (A5UG47; by sequence model)
- Halalkalibacterium halodurans (strain ATCC BAA-125 / DSM 18197 / FERM 7344 / JCM 9153 / C-125) (Bacillus halodurans): tgt (Q9KDI5; by sequence model)
- Halothermothrix orenii (strain H 168 / OCM 544 / DSM 9562): tgt (B8CXG0; by sequence model)
- Hamiltonella defensa subsp. Acyrthosiphon pisum (strain 5AT): tgt (C4K8M3; by sequence model)
- Helicobacter acinonychis (strain Sheeba): tgt (Q17YB5; by sequence model)
- Helicobacter hepaticus (strain ATCC 51449 / 3B1): tgt (Q7VHX2; by sequence model)
- Helicobacter pylori (strain ATCC 700392 / 26695) (Campylobacter pylori): tgt (O08314; by sequence model)
- Helicobacter pylori (strain DSM 105292 / G27): tgt (B5ZA47; by sequence model)
- Helicobacter pylori (strain HPAG1): tgt (Q1CUM2; by sequence model)
- Helicobacter pylori (strain J99 / ATCC 700824) (Campylobacter pylori J99): tgt (Q9ZMF4; by sequence model)
- Helicobacter pylori (strain P12): tgt (B6JKL0; by sequence model)
- Helicobacter pylori (strain Shi470): tgt (B2USB2; by sequence model)
- Herminiimonas arsenicoxydans: tgt (A4G1Z3; by sequence model)
- Herpetosiphon aurantiacus (strain ATCC 23779 / DSM 785 / 114-95): tgt (A9AW42; by sequence model)
- Histophilus somni (strain 129Pt) (Haemophilus somnus): tgt (Q0I4R8; by sequence model)
- Hydrogenovibrio crunogenus (strain DSM 25203 / XCL-2) (Thiomicrospira crunogena): tgt (Q31FZ5; by sequence model)
- Idiomarina loihiensis (strain ATCC BAA-735 / DSM 15497 / L2-TR): tgt (Q5QVL2; by sequence model)
- Jannaschia sp. (strain CCS1): tgt (Q28PC5; by sequence model)
- Janthinobacterium sp. (strain Marseille) (Minibacterium massiliensis): tgt (A6SUU4; by sequence model)
- Klebsiella pneumoniae subsp. pneumoniae (strain ATCC 700721 / MGH 78578): tgt (A6T5D8; by sequence model)
- Klebsiella variicola (strain 342) (Klebsiella pneumoniae): tgt (B5Y0Y6; by sequence model)
- Koribacter versatilis (strain Ellin345): tgt (Q1IVF1; by sequence model)
- Lachnoclostridium phytofermentans (strain ATCC 700394 / DSM 18823 / ISDg) (Clostridium phytofermentans): tgt (A9KHU4; by sequence model)
- Lachnospira eligens (strain ATCC 27750 / DSM 3376 / VPI C15-48 / C15-B4) (Eubacterium eligens): tgt (C4Z563; by sequence model)
- Lactiplantibacillus plantarum (strain ATCC BAA-793 / NCIMB 8826 / WCFS1) (Lactobacillus plantarum): tgt (Q88V05; by sequence model)
- Lactococcus lactis subsp. cremoris (strain MG1363): tgt (A2RHN5; by sequence model)
- Lactococcus lactis subsp. cremoris (strain SK11): tgt (Q032U4; by sequence model)
- Lactococcus lactis subsp. lactis (strain IL1403) (Streptococcus lactis): tgt (Q9CJ54; by sequence model)
- Laribacter hongkongensis (strain HLHK9): tgt (C1DDA7; by sequence model)
- Latilactobacillus sakei subsp. sakei (strain 23K) (Lactobacillus sakei subsp. sakei): tgt (Q38YP9; by sequence model)
- Lawsonia intracellularis (strain PHE/MN1-00): tgt (Q1MPU5; by sequence model)
- Leptospira biflexa serovar Patoc (strain Patoc 1 / ATCC 23582 / Paris): tgt (B0SKS9; by sequence model)
- Leptospira biflexa serovar Patoc (strain Patoc 1 / Ames): tgt (B0SCA8; by sequence model)
- Leptospira borgpetersenii serovar Hardjo-bovis (strain JB197): tgt (Q04UC6; by sequence model)
- Leptospira borgpetersenii serovar Hardjo-bovis (strain L550): tgt (Q04Z48; by sequence model)
- Leptospira interrogans serogroup Icterohaemorrhagiae serovar Lai (strain 56601): tgt (Q8CXS3; by sequence model)
- Leptospira interrogans serogroup Icterohaemorrhagiae serovar copenhageni (strain Fiocruz L1-130): tgt (Q72TL3; by sequence model)
- Leptothrix cholodnii (strain ATCC 51168 / LMG 8142 / SP-6) (Leptothrix discophora (strain SP-6)): tgt (B1XWG6; by sequence model)
- Listeria innocua serovar 6a (strain ATCC BAA-680 / CLIP 11262): tgt (Q92BI4; by sequence model)
- Listeria monocytogenes serotype 4a (strain HCC23): tgt (B8DHL8; by sequence model)
- Listeria monocytogenes serotype 4b (strain CLIP80459): tgt (C1KVH7; by sequence model)
- Listeria monocytogenes serotype 4b (strain F2365): tgt (Q71ZE0; by sequence model)
- Listeria monocytogenes serovar 1/2a (strain ATCC BAA-679 / EGD-e): tgt (Q8Y700; by sequence model)
- Listeria welshimeri serovar 6b (strain ATCC 35897 / DSM 20650 / CCUG 15529 / CIP 8149 / NCTC 11857 / SLCC 5334 / V8): tgt (A0AIX9; by sequence model)
- Lysinibacillus sphaericus (strain C3-41): tgt (B1HVA1; by sequence model)
- Macrococcoides caseolyticum (strain JCSC5402) (Macrococcus caseolyticus): tgt (B9E716; by sequence model)
- Mannheimia succiniciproducens (strain KCTC 0769BP / MBEL55E): tgt (Q65S94; by sequence model)

Enzyme classification: EC 2.4.2.29, tRNA-guanosine(34) preQ1 transglycosylase
Cross-references: EcoCyc RXN0-1321; MetaCyc RXN0-1321; KEGG R10209
Rhea entry RHEA:24104. (part 1 of 2)
